Aminoacyl-tRNA biosynthesis in Streptomyces albus J1074
Subsystem of Salb-GEM, a genome-scale metabolic model of Streptomyces albus J1074. It holds 3 reactions and 3 genes.
The model file names no subsystems; reactions are grouped by the subsystem or pathway that their identifiers have in BiGG, VMH, KEGG or MetaCyc, so a group may be only a fragment of its pathway.

1. Glu-tRNA(Gln):L-glutamine amido-ligase(ADP-forming), EC 6.3.5.7
   ADP + L-Glutaminyl-tRNA(Gln) + L-Glutamate + Phosphate ⇌ ATP + L-Glutamine + H2O + L-Glutamyl-tRNA(Gln)  (cytoplasm)
   Genes: XNR_1334 or XNR_1729
   Note: Additional reactions based on new genes from KEGG

2. Asp-tRNA(Asn):L-glutamine amido-ligase (ADP-forming), EC 6.3.5.6
   ADP + L-Glutamate + Phosphate + L-Asparaginyl-tRNA(Asn) → ATP + L-Glutamine + H2O + L-Aspartyl-tRNA(Asn)  (cytoplasm)
   Genes: XNR_1334 or XNR_1729
   Note: Additional reactions based on new genes from KEGG

3. selenophosphate:L-seryl-tRNASec selenium transferase, EC 2.9.1.1
   Selenophosphoric acid + L-Seryl-tRNA(Sec) ⇌ Phosphate + L-Selenocysteinyl-tRNA(Sec)  (cytoplasm)
   Genes: XNR_4155
   Note: Additional reactions based on new genes from KEGG